FKBP8: innate immunity interactions
Curated in InnateDB. Organism: Homo sapiens.

ADRB2 physically associates with FKBP8 (physical association). coimmunoprecipitation, epithelial cell, embryonic kidney cell line, PMID 23798571